TANC protein interaction network
Dynamic scaffolds for neuronal signaling: in silico analysis of the TANC protein family. Alessandra Gasparini, et al. Sci Rep. 2017;7:6829. PMC5533708, F6

TANC protein interaction network. TANC interaction partners identified by low throughput data (solid lines), PPI database evidence (thinner lines) or linear motifs prediction. Interactions that are proved only in one paralog, but mediated by binding sites (linear motif or structural domain) that are identical in both proteins, are reported as dotted edges. TANC1 interactors only are colored in light blue; TANC2 interactors only in red: while TANC interactors both are in violet. Interactors are represented with different shapes based on specific molecular function: scaffold proteins (rectangles), protein kinases (rhombus); cytoskeleton proteins (hexagons). TANC proteins are connected with different neuronal regulative proteins, belonging to Planar Cell Polarity signalling (teal outline), Hippo pathway (dark red outline) and glutamate signalling (orange outline).

Text mining of the figure suggests these Homo sapiens genes: YWHAB, TANC1, LATS2, TANC2, TNIK, ZYX, SCRIB
